Castor oil (JP19/USP)
KEGG drug D06462

Properties:
Source: Ricinus communis L.
Component: Ricinoleic acid, 9,10-Dihtdroxystearic acid

Efficacy:
Laxative

Class:
Gastrointestinal agent
DG01770  Laxative

Classification:
Anatomical Therapeutic Chemical (ATC) classification > A ALIMENTARY TRACT AND METABOLISM > A06 DRUGS FOR CONSTIPATION > A06A DRUGS FOR CONSTIPATION > A06AB Contact laxatives > A06AB05 Castor oil
Therapeutic category of drugs in Japan > 2  Agents affecting individual organs > 23  Digestive organ agents > 235  Purgatives, clysters > 2356  Oils and fats
Risk category of Japanese OTC drugs > Second-class OTC drugs > Crude drugs > Castor oil
Risk category of Japanese OTC drugs > Third-class OTC drugs > Crude drugs > Castor oil
Crude drugs > Dicot plants: rosids > Euphorbiaceae (spurge family)
Drug groups > Gastrointestinal agent > DG01770  Laxative > DG00071  Castor oil
Drug classes > Gastrointestinal agent > DG01770  Laxative
Drugs listed in the Japanese Pharmacopoeia > Crude drugs

Comment:
Euphorbiaceae (spurge family) Ricinus communis L. seed
Therapeutic category: 2356
ATC code: A06AB05
Chemical structure group: DG00071
Product (DG00071): D06462<JP> D03418<JP>
Product (mixture): D04798<JP>

Cross-references:
CAS: 8001-79-4
PubChem: 47208118
ChEBI: 140618
J-GLOBAL: J203.720C
